EC 2.7.12.2: mitogen-activated protein kinase kinase (BRENDA) (part 3 of 10)

Natural substrates and products (continued):
- ATP + protein -> ADP + phosphoprotein (the enzyme is an activator of the c-Jun NH2-terminal kinase, the enzyme is a component of the JNK signal transduction pathway); Homo sapiens [Tournier 1997]
- ATP + protein -> ADP + phosphoprotein (the enzyme is involved in the mitogenic growth factor signal transduction pathway in vertebrates); Gallus gallus [Wang 1997]
- ATP + protein -> ADP + phosphoprotein (the enzyme is required for locus-dependent and locus-independent steps in the fungal life cycle. Necessary for locus-dependent processes, such as conjugation tube formation, filament formation, and maintenance of filamentous growth, and for locus-independent processes, such as tumor induction and teliospore germination); Ustilago maydis [Banuett 1994]
- ATP + protein -> ADP + phosphoprotein (the enzyme is the major activator of RK/p38); Homo sapiens [Cuenda 1996]
- ATP + protein -> ADP + phosphoprotein (the enzyme renders the cell resistant to polymyxin B); Saccharomyces cerevisiae [Boguslawski 1987]
- ATP + Smad3 -> ADP + phosphorylated Smad3 (mitogen-activated protein kinase kinase-1 regulates SMAD3 expression in epithelial and smooth muscle cells, which is stimulated by TGFbeta-1, SMAD3 is a transcription factor that mediates TGF-?1 signaling and is important in many of the cellular processes that regulate fibrosis and inflammation, overview); Homo sapiens [Ross 2007]
- ATP + VdHog1 -> ADP + phosphorylated VdHog1 (VdHog1 is a mitogen-activated protein kinase, MAPK); Verticillium dahliae, Verticillium dahliae XS11 [Tian 2016]

Substrates and products:
- MEKK3 activates SEK and MEK, the known kinases targeting SAPK and ERK respectively; Homo sapiens [Ellinger-Ziegelbauer 1997]
- MKK signaling is required for cell proliferation and for cytokine release in vitro; Homo sapiens [Ding 2008]
- MKK7gamma1 is unable to phosphorylate p38; Homo sapiens [Michael 2006]
- Pek1, in its unphosphorylated form, acts as a potent negative regulator of Pmk1 MAPK signalling. Mkh1, an upstream MAPKK kinase, converts Pek1 from being an inhibitor to an activator. Pek1 has a dual stimulatory and inhibitory function which depends on its phosphorylation state; Schizosaccharomyces pombe [Sugiura 1999]
- development of a continuous spectrophotometric assay for mitogen-activated protein kinase kinases. The assay relies on the measurement of phosphoprotein product generated in the first step of the MAPK kinase reaction. Dephosphorylation of the phosphoprotein is coupled to a MAPK phosphatase, MKP3, to generate phosphate, which is then used as the substrate of purine nucleoside phosphorylase to catalyze the N-glycosidic cleavage of 2-amino 6-mercapto 7-methyl purine ribonucleoside. Of the reaction products ribose 1-phosphate and 2-amino 6-mercapto 7-methylpurine, the latter has a high absorbance at 360 nm relative to the nucleoside and, hence, provides a spectrophotometric signal that can be continuously followed. In the presence of excess phosphatase, the phosphorylated protein substrate molecules undergo dephosphorylation almost immediately after their formation. The steady-state use of the resultant inorganic phosphate is a reflection of the constant initial velocity of the exchange reaction. Method development and evaluation, overview; Homo sapiens [Zheng 2012]
- development of a continuous spectrophotometric assay for mitogen-activated protein kinase kinases. The assay relies on the measurement of phosphoprotein product generated in the first step of the MAPK kinase reaction. Dephosphorylation of the phosphoprotein is coupled to a MAPK phosphatase, MKP5, to generate phosphate, which is then used as the substrate of purine nucleoside phosphorylase to catalyze the N-glycosidic cleavage of 2-amino 6-mercapto 7-methyl purine ribonucleoside. Of the reaction products ribose 1-phosphate and 2-amino 6-mercapto 7-methylpurine, the latter has a high absorbance at 360 nm relative to the nucleoside and, hence, provides a spectrophotometric signal that can be continuously followed. In the presence of excess phosphatase, the phosphorylated protein substrate molecules undergo dephosphorylation almost immediately after their formation. The steady-state use of the resultant inorganic phosphate is a reflection of the constant initial velocity of the exchange reaction. Method development and evaluation, overview; Homo sapiens [Zheng 2012]
- interaction of ZmMKK1 and ZmMEKK1, a MAP kinase kinase kinase, in vitro; Zea mays [Cai 2014]
- substrate binding via the D-domain of the MKK; Drosophila melanogaster, Rattus norvegicus, Xenopus laevis, Homo sapiens, Mus musculus [Whitmarsh 2007]
- the enzyme displays both serine/threonine and tyrosine kinase activities in autophosphorylation reactions as well as in phosphorylation of the exogenous myelin basic protein substrate. Ability of Pfnek3 to autophosphorylate on both the serine/threonine and the tyrosine residues. The dual-specificity activity of the kinase is distinctly influenced by the type of divalent cation present; Plasmodium falciparum [Low 2012]
- the enzyme performs autophosphorylation; Leishmania mexicana [Kuhn 2005]
- ATP + [ERK2 substrate peptide] -> ADP + [ERK2 substrate peptide] phosphate (MEK1); Mus musculus [Kang 2008]
- ATP + [myelin basic protein substrate peptide] -> ADP + [myelin basic protein substrate peptide] phosphate; Mus musculus [Kang 2008]
- ATP + a protein -> ADP + a phosphoprotein (MKK1 phosphorylates and activates the MAP kinases ERK1 and ERK2); eukaryota [Adams 2001]
- ATP + BcSak1 -> ADP + phosphorylated BcSak1 (protei BcSAK1 is the putative downstream component of BOS5); Botrytis cinerea, Botrytis cinerea 38B1 [Yan 2010]
- ATP + casein -> ADP + phosphorylated casein; Lotus japonicus [Chen 2012]
- ATP + ERK -> ADP + phosphorylated ERK (ERK phosphorylation by MEK); Mus musculus [Karim 2006]
- ATP + Erk-1 gene product -> ADP + phosphorylated Erk-1 gene product (phosphorylation primarily on a tyrosine residue and, to a lesser extent, on a threonine); Mus musculus [Crews 1992b]
- ATP + ERK1 -> ADP + phosphorylated ERK1 (MEK2 protein stimulates Thr and Tyr phosphorylation on ERK1 and concomitantly activates ERK1 kinase activity more than 100-fold); Homo sapiens [Zheng 1993]
- ATP + ERK2 -> ADP + phosphorylated ERK2 (MEK1 is able to effectively phosphorylate Thr183 and Tyr185 in the activation loop of ERK2); Homo sapiens [Zheng 2012]
- ATP + JNK -> ADP + JNK phosphate (substrate of MKK4 and MKK7 in a synergistic manner); Homo sapiens [Whitmarsh 2007]
- ATP + JNK -> ADP + phospho-JNK (substrate of MKK4 and MKK7 in a synergistic manner); Rattus norvegicus, Homo sapiens, Mus musculus [Whitmarsh 2007]
- ATP + JNK -> ADP + phosphorylated JNK; Homo sapiens [Tournier 1997]
- ATP + JNK1 -> ADP + phosphorylated JNK1; Homo sapiens [Foltz 1998]
- ATP + JNK1 -> ADP + phosphorylated JNK1 (slight phosphorylation, JNK1 may not be the optimal substrate for the isoform); Homo sapiens [Michael 2006]
- ATP + K52R-[ERK2] -> ADP + phospho-K52R-[ERK2] (catalytically inactive ERK2 in which lysine-52 is substituted with arginine); Homo sapiens [Zheng 2012]
- ATP + K53M-[p38alpha] -> ADP + phospho-K53M-[p38alpha] (catalytically inactive p38alpha in which lysine-53 is substituted with methionine); Homo sapiens [Zheng 2012]
- ATP + KIMPK3 -> ADP + phosphorylated KIMPK3; Arabidopsis thaliana [Lampard 2014]
- ATP + KIMPK6 -> ADP + phosphorylated KIMPK6; Arabidopsis thaliana [Lampard 2014]
- ATP + MAP kinase -> ADP + phosphorylated MAP kinase; Xenopus laevis [Kosako 1993]
- ATP + MAP kinase -> ADP + phosphorylated MAP kinase (docking site for the substrate is located close to the N-terminal Lys4 and consists of 2 basic amino acid residues separated by a spacer of 2-6 variable residues from an L/I/V-X-L/I/V sequence); Leishmania mexicana [Kuhn 2005]
- ATP + MAP kinase 6 -> ADP + phosphorylated Map kinase 6 (Arabidopsis thaliana MAP kinase MPK6); Lotus japonicus [Chen 2012]
- ATP + MAP kinase ERK1 -> ADP + ?; Caenorhabditis elegans [Wu 1995]
- ATP + MKK10 -> ADP + phosphorylated MKK10; Zea mays [Chang 2017]
- ATP + MKK4 -> ADP + phosphorylated MKK4; Homo sapiens [Wang 1996]
- ATP + MKP3 -> ADP + phosphorylated MKP3; Zea mays [Chang 2017]
- ATP + MKP7 -> ADP + phosphorylated MKP7; Zea mays [Chang 2017]
- ATP + MPK-7 -> ADP + phospho-MPK-7; Arabidopsis thaliana, Arabidopsis thaliana Col-0 [Doczi 2007]
- ATP + myelin basic protein -> ADP + phoshorylated myelin basic protein; Arabidopsis thaliana [Xing 2015]
- ATP + myelin basic protein -> ADP + phosphorylated myelin basic protein; Leishmania mexicana [Kuhn 2005]
- ATP + myelin basic protein kinase -> ADP + phosphorylated myelin basic protein kinase; Mus musculus [Crews 1992b]
- ATP + MyoD -> ADP + phospharylated MyoD (phosphorylation at Tyr156 recombinant GST-tagged MyoD substrate. Mutational analysis of phosphorylation sites using MyoD Tyr mutants, overview); Homo sapiens [Jo 2011]
- ATP + p38 -> ADP + ?; Homo sapiens [Stein 1996]
- ATP + p38 -> ADP + p38 phosphate (substrate of MKK7); Homo sapiens [Whitmarsh 2007]
- ATP + p38 -> ADP + phospho-p38 (activation by phosphorylation); Salmo salar [Hansen 2008]
- ATP + p38 -> ADP + phospho-p38 (substrate of MKK4); Homo sapiens, Mus musculus [Whitmarsh 2007]
- ATP + p38 -> ADP + phospho-p38 (substrate of MKK4 and MKK7); Rattus norvegicus [Whitmarsh 2007]
- ATP + p38 -> ADP + phospho-p38 (substrate of MKK7); Mus musculus [Whitmarsh 2007]
- ATP + p38 -> ADP + phosphorylated p38; Homo sapiens [Cully 2010]
- ATP + p38 MAP kinase -> ADP + ? (phosphorylates and activates p38 MAP kinase); Homo sapiens [Raingeaud 1996]
- ATP + p38/MPK2 kinase -> ADP + ? (phosphorylates and specifically activates the p38/MPK2 subgroup of the mitogen-activated protein kinase superfamily); Homo sapiens [Moriguchi 1996b]
- ATP + p42 MAP kinase -> ADP + ?; Rattus norvegicus [Wu 1993b]
- ATP + poly-(Tyr-Glu) -> ADP + phospho-poly-(Tyr-Glu) (tyrosine kinase substrate); Saccharomyces cerevisiae [Zhu 2000]
- ATP + protein -> ADP + phosphoprotein (phosphorylates kinase-inactive Erk-1 protein primarily on a tyrosine residue and, to a lesser extent, on a threonine); Mus musculus [Crews 1992b]
- ATP + protein -> ADP + phosphoprotein (the enzyme undergoes autophosphorylation on Ser, Thr and Tyr); Xenopus laevis [Kosako 1993]
- ATP + protein -> ADP + phosphoprotein (tyrosine/threonine kinase); Rattus norvegicus [Wu 1993b]
- ATP + Red1 -> ADP + phospho-Red1 (substrate of Mek1); Saccharomyces cerevisiae [Zhu 2000]
- ATP + Smad3 -> ADP + phosphorylated Smad3; Homo sapiens [Ross 2007]
- the enzyme is involved in the mitogen-activated protein kinase signaling pathway; products: (not stated); Rattus norvegicus [Gil 2003]

Cofactors:
- ATP; eukaryota, Saccharomyces cerevisiae, Homo sapiens, Mus musculus, Drosophila melanogaster, Rattus norvegicus, Xenopus laevis, Arabidopsis thaliana, Salmo salar, Plasmodium falciparum, Trypanosoma brucei brucei, Verticillium dahliae, Botrytis cinerea, Sus scrofa, Cryphonectria parasitica, Gossypium hirsutum, Lotus japonicus [Hunter 1995, Zhu 2000, Wallace 2006, Karim 2006, Ross 2007, Whitmarsh 2007, Doczi 2007, Hansen 2008, Kang 2008, Ding 2008, Maharjan 2010, Cully 2010, Zheng 2012, Borthakur 2016, Low 2012, Jensen 2011, Chapman 2011, Tian 2016, Yan 2010, Jo 2011, Wang 2012, Uchida 2012, Ripple 2013, Xing 2015, Wang 2016a]
- ATP; further papers [Lee 2015, Moretti 2014, Wang 2016c, Chen 2012, Lampard 2014]
- ATP (dependent on); eukaryota [Adams 2001]
- ATP (subdomain II with an invariable lysine residue is responsible for ATP binding); Leishmania mexicana [Kuhn 2005]
- ATP (upon ATP-binding, the transient conformation adopted the configuration of typical kinase folding. In the absence of ATP-binding, the transient state of apo npMAP2K4 may shift to a state of aggregation via non-particular hydrophobic interactions as a result of the exposed hydrophobic residues); Homo sapiens [Matsumoto 2012]

Metals and ions:
- serine/threonine and tyrosine kinase activities are distinctly influenced by Mg2+ and Mn2+ cofactors. Pfnek3 can undergo further tyrosine autophosphorylation in vitro, with Mn2+ as the preferred metal cofactor; Plasmodium falciparum [Low 2012]
- Ca2+ (elevation of cytosolic Ca2+ by ethylene may stimulate protein phosphatase and MAPKK, which finally activates IPO expression); Ipomoea batatas [Chen 2007]
- Cd2+ (can partially substitue Mg2+); eukaryota [Adams 2001]
- Co2+ (can partially substitue Mg2+); eukaryota [Adams 2001]
- Mg2+; eukaryota, Saccharomyces cerevisiae, Homo sapiens, Drosophila melanogaster, Rattus norvegicus, Xenopus laevis, Mus musculus, Arabidopsis thaliana, Salmo salar [Hunter 1995, Zhu 2000, Ross 2007, Whitmarsh 2007, Doczi 2007, Hansen 2008, Kang 2008, Ding 2008]
- Mg2+ (dependent on, Mg2+ is the physiologic metal ion, other divalent cations are able to support nucleotide binding, but only Mn2+, Co2+, and Cd2+ can substitute Mg2+ in supporting the catalytic activity); eukaryota [Adams 2001]
- Mg2+ (required); Homo sapiens, Plasmodium falciparum, Trypanosoma brucei brucei, Verticillium dahliae, Botrytis cinerea, Mus musculus, Arabidopsis thaliana, Sus scrofa, Cryphonectria parasitica, Gossypium hirsutum, Lotus japonicus [Zheng 2012, Matsumoto 2012, Borthakur 2016, Low 2012, Jensen 2011, Chapman 2011, Tian 2016, Yan 2010, Jo 2011, Wang 2012, Uchida 2012, Ripple 2013, Xing 2015, Wang 2016a, Lee 2015, Moretti 2014, Wang 2016c, Chen 2012]
- Mg2+ (required, maximum activity at 0.02 mM); Zea mays [Chang 2017]
- Mn2+ (can partially substitue Mg2+); eukaryota [Adams 2001]
- Mn2+ (highly activating, more effective than Mg2+); Plasmodium falciparum [Low 2012]
- NaCl (mitogen-activated protein kinase kinase 5, MKK5, is activated in response to salt stress); Arabidopsis thaliana [Xing 2015]

Activators (+):
- ERK and MEK are activated by phosphorylation, ERK is induced by formalin; Mus musculus [Karim 2006]
- MEK and ERK are activated by phosphorylation; Rattus norvegicus [Liang 2006]
- MEK, ERK-1 and ERK-2 are activated by phosphorylation by B-Raf, the B-Raf mutant V590E activates the enzymes constitutively and independently of Ras, which leads to melanoma cell proliferation; Homo sapiens [Calipel 2003]
- MEK6 is strongly activated by UV, anisomycin, and osmotic shock; Homo sapiens [Stein 1996]
- MKK3 expression is induced upon Pseudomonas syringae infection; Arabidopsis thaliana [Doczi 2007]
- MKKs are activated by phopshorylation through MKKKs, activation mechanism of MKK4 involving MEKK1, overview; Drosophila melanogaster, Rattus norvegicus, Xenopus laevis, Homo sapiens, Mus musculus [Whitmarsh 2007]
- MKKs are activated by phopshorylation through MKKKs, overview; Homo sapiens, Mus musculus [Whitmarsh 2007]
- Pbs2p is activated by MAP kinase kinase kinases Ssk2p and Ssk22p that are under the control of the SLN1-SSK1 two-component osmosensor. Alternatively, Pbs2p is activated by a mechanism that involves the binding of its amino terminal proline-rich motif to the Src homology 3 domain of a putative transmembrane osmosensor Sho1p; Saccharomyces cerevisiae [Maeda 1995]
- activated by GTP-Cdc42 or GTP-Rac1 in vitro; Rattus norvegicus [Teo 1995]
- activation in vivo in response to serum, phosphorylation and activation by the v-Raf protein in vitro; Rattus norvegicus [Wu 1993a]
- activation is induced by epidermal growth factor tyrosine protein kinase and nucelar growth factor tyrosine protein kinase; eukaryota [Hunter 1995]
- dissociation factor DF induces MEK1/2 and ERK1/2 expression; Mesocricetus auratus [Tan 2004]
- enzyme ZmMKK1 interacts with enzyme ZmMEKK1 as determined in yeast two-hybrid assays; Zea mays [Cai 2014]
- enzyme is activated by environmental stress and physiological stimuli. In hematopoietic cells, endogenous MKK7 is activated by treatment with the growth factor interleukin-3, or by ligation of CD40, the B-cell antigen receptor, or the receptor for the Fc fragment of immunoglobulin. MKK7 is also activated when cells are exposed to heat, UV irradiation, anisomycin, hyperosmolarity or the pro-inflammatory cytokine tumor necrosis factor-alpha; Homo sapiens [Foltz 1998]
- light signals activate the MAP kinase via phosphorylation through MAP kinase kinase; Arabidopsis thaliana [Lee 2015]
- neurotrophin induces mitogen-activated protein kinase kinase signaling, which is antagonized by semaphorin 3F, Gab-1, an adaptor protein, is recruited by the TrkA kinase to activate MEK in sympathetic neurons, Gab-1 can reverse semaphorin 3F inhibition of the MEK activation; Rattus norvegicus [Atwal 2003]
- the enzyme is activated by phosphorylation through a specific mitogen-activated protein kinase kinase kinase; Plasmodium falciparum [Low 2012]
- the enzyme is activated in cells treated with tumor necrosis factor-alpha; Homo sapiens [Ichijo 1997]
- anisomycin (activates); Homo sapiens [Stein 1996]
- CD40 (activated by ligation of CD40, the B-cell antigen receptor); Homo sapiens [Foltz 1998]
- doxycycline (induces expression of HA-MEK1); Homo sapiens [Feinstein 2007]
- growth factor interleukin-3 (activates); Homo sapiens [Foltz 1998]
- MEK, ERK-1 and ERK-2 are activated by phosphorylation, tetanus toxin or the C-terminal part of the heavy chain induce phosphorylation of ERK-1 and ERK-2 at Thr202 and Tyr204; Rattus norvegicus [Gil 2003]

References:
[Hunter 1995] Hunter, T. Protein kinases and phosphatases: the yin and yang of protein phosphorylation and signaling (1995), Cell, 80, 225-236.
[Adams 2001] Adams, J.A. Kinetic and catalytic mechanisms of protein kinases (2001), Chem. Rev., 101, 2271-2290.
[Tournier 1997] Tournier, C.; Whitmarsh, A.J.; Cavanagh, J.; Barrett, T.; Davis, R.J. Mitogen-activated protein kinase kinase 7 is an activator of the c-Jun NH2-terminal kinase (1997), Proc. Natl. Acad. Sci. USA, 94, 7337-7342.
[Foltz 1998] Foltz, I.N.; Gerl, R.E.; Wieler, J.S.; Luckach, M.; Salmon, R.A.; Schrader, J.W. Human mitogen-activated protein kinase kinase 7 (MKK7) is a highly conserved c-Jun N-terminal kinase/stress-activated protein kinase (JNK/SAPK) activated by environmental stresses and physiological stimuli (1998), J. Biol. Chem., 273, 9344-9351.
[Boguslawski 1987] Boguslawski, G.; Polazzi, J.O. Complete nucleotide sequence of a gene conferring polymyxin B resistance on yeast: similarity of the predicted polypeptide to protein kinases (1987), Proc. Natl. Acad. Sci. USA, 84, 5848-5852.
[Maeda 1995] Maeda, T.; Takekawa, M.; Saito, H. Activation of yeast PBS2 MAPKK by MAPKKKs or by binding of an SH3-containing osmosensor (1995), Science, 269, 554-558.
[Crews 1992b] Crews, C.M.; Erikson, R.L. Purification of a murine protein-tyrosine/threonine kinase that phosphorylates and activates the Erk-1 gene product: relationship to the fission yeast byr1 gene product (1992), Proc. Natl. Acad. Sci. USA, 89, 8205-8209.
[Wu 1993a] Wu, J.; Harrison, J.K.; Dent, P.; Lynch, K.R.; Weber, M.J.; Sturgill, T.W. Identification and characterization of a new mammalian mitogen-activated protein kinase kinase, MKK2 (1993), Mol. Cell. Biol., 13, 4539-4548.
[Zheng 1993] Zheng, C.F.; Guan, K.L. Cloning and characterization of two distinct human extracellular signal-regulated kinase activator kinases, MEK1 and MEK2 (1993), J. Biol. Chem., 268, 11435-11439.
[Raingeaud 1996] Raingeaud, J.; Whitmarsh, A.J.; Barrett, T.; Derijard, B.; Davis, R.J. MKK3- and MKK6-regulated gene expression is mediated by the p38 mitogen-activated protein kinase signal transduction pathway (1996), Mol. Cell. Biol., 16, 1247-1255.
[Cuenda 1996] Cuenda, A.; Alonso, G.; Morrice, N.; Jones, M.; Meier, R.; Cohen, P.; Nebreda, A.R. Purification and cDNA cloning of SAPKK3, the major activator of RK/p38 in stress- and cytokine-stimulated monocytes and epithelial cells (1996), EMBO J., 15, 4156-4164.
[Moriguchi 1996b] Moriguchi, T.; Kuroyanagi, N.; Yamaguchi, K.; Gotoh, Y.; Irie, K.; Kano, T.; Shirakabe, K.; Muro, Y.; Shibuya, H.; Matsumoto, K.; Nishida, E.; Hagiwara, M. A novel kinase cascade mediated by mitogen-activated protein kinase kinase 6 and MKK3 (1996), J. Biol. Chem., 271, 13675-13679.
[Stein 1996] Stein, B.; Brady, H.; Yang, M.X.; Young, D.B.; Barbosa, M.S. Cloning and characterization of MEK6, a novel member of the mitogen-activated protein kinase kinase cascade (1996), J. Biol. Chem., 271, 11427-11433.
[Wu 1993b] Wu, J.; Harrison, J.K.; Vincent, L.A.; Haystead, C.; Haystead, T.A.; Michel, H.; Hunt, D.F.; Lynch, K.R.; Sturgill, T.W. Molecular structure of a protein-tyrosine/threonine kinase activating p42 mitogen-activated protein (MAP) kinase: MAP kinase kinase (1993), Proc. Natl. Acad. Sci. USA, 90, 173-177.
[Kosako 1993] Kosako, H.; Nishida, E.; Gotoh, Y. cDNA cloning of MAP kinase kinase reveals kinase cascade pathways in yeasts to vertebrates (1993), EMBO J., 12, 787-794.
[Wu 1995] Wu, Y.; Han, M.; Guan, K.L. MEK-2, a Caenorhabditis elegans MAP kinase kinase, functions in Ras-mediated vulval induction and other developmental events (1995), Genes Dev., 9, 742-755.
[Teo 1995] Teo, M.; Manser, E.; Lim, L. Identification and molecular cloning of a p21cdc42/rac1-activated serine/threonine kinase that is rapidly activated by thrombin in platelets (1995), J. Biol. Chem., 270, 26690-26697.
[Wang 1997] Wang, H.; Meury, L.; Morais, R. Cloning and characterization of cDNAs encoding chicken mitogen-activated protein kinase kinase type 2, MEK2: downregulation of MEK2 in response to inhibition of mitochondrial DNA expression (1997), Biochemistry, 36, 15371-15380.
[Banuett 1994] Banuett, F.; Herskowitz, I. Identification of fuz7, a Ustilago maydis MEK/MAPKK homolog required for a-locus-dependent and -independent steps in the fungal life cycle (1994), Genes Dev., 8, 1367-1378.
[Ichijo 1997] Ichijo, H.; Nishida, E.; Irie, K.; ten Dijke, P.; Saitoh, M.; Moriguchi, T.; Takagi, M.; Matsumoto, K.; Miyazono, K.; Gotoh, Y. Induction of apoptosis by ASK1, a mammalian MAPKKK that activates SAPK/JNK and p38 signaling pathways (1997), Science, 275, 90-94.
[Wang 1996] Wang, X.S.; Diener, K.; Jannuzzi, D.; Trollinger, D.; Tan, T.H.; Lichenstein, H.; Zukowski, M.; Yao, Z. Molecular cloning and characterization of a novel protein kinase with a catalytic domain homologous to mitogen-activated protein kinase kinase kinase (1996), J. Biol. Chem., 271, 31607-31611.
[Ellinger-Ziegelbauer 1997] Ellinger-Ziegelbauer, H.; Brown, K.; Kelly, K.; Siebenlist, U. Direct activation of the stress-activated protein kinase (SAPK) and extracellular signal-regulated protein kinase (ERK) pathways by an inducible mitogen-activated protein Kinase/ERK kinase kinase 3 (MEKK) derivative (1997), J. Biol. Chem., 272, 2668-2674.
[Sugiura 1999] Sugiura, R.; Toda, T.; Dhut, S.; Shuntoh, H.; Kuno, T. The MAPK kinase Pek1 acts as a phosphorylation-dependent molecular switch (1999), Nature, 399, 479-483.
[Zhu 2000] Zhu, H.; Klemic, J.F.; Chang, S.; Bertone, P.; Casamayor, A.; Klemic, K.G.; Smith, D.; Gerstein, M.; Reed, M.A.; Snyder, M. Analysis of yeast protein kinases using protein chips (2000), Nat. Genet., 26, 283-289.
[Gil 2003] Gil, C.; Chaib-Oukadour, I.; Aguilera, J. C-terminal fragment of tetanus toxin heavy chain activates Akt and MEK/ERK signalling pathways in a Trk receptor-dependent manner in cultured cortical neurons (2003), Biochem. J., 373, 613-620.
[Liang 2006] Liang, K.W.; Ting, C.T.; Yin, S.C.; Chen, Y.T.; Lin, S.J.; Liao, J.K.; Hsu, S.L. Berberine suppresses MEK/ERK-dependent Egr-1 signaling pathway and inhibits vascular smooth muscle cell regrowth after in vitro mechanical injury (2006), Biochem. Pharmacol., 71, 806-817.
[Calipel 2003] Calipel, A.; Lefevre, G.; Pouponnot, C.; Mouriaux, F.; Eychene, A.; Mascarelli, F. Mutation of B-Raf in human choroidal melanoma cells mediates cell proliferation and transformation through the MEK/ERK Pathway (2003), J. Biol. Chem., 278, 42409-42418.
[Wallace 2006] Wallace, E.M.; Lyssikatos, J.; Blake, J.F.; Seo, J.; Yang, H.W.; Yeh, T.C.; Perrier, M.; Jarski, H.; Marsh, V.; Poch, G.; Livingston, M.G.; Otten, J.; Hingorani, G.; Woessner, R.; Lee, P.; Winkler, J.; Koch, K. Potent and selective mitogen-activated protein kinase kinase (MEK) 1,2 inhibitors. 4-(4-Bromo-2-fluorophenylamino)-1-methylpyridin-2(1H)-ones (2006), J. Med. Chem., 49, 441-444.
[Atwal 2003] Atwal, J.K.; Singh, K.K.; Tessier-Lavigne, M.; Miller, F.D.; Kaplan, D.R. Semaphorin 3F antagonizes neurotrophin-induced phosphatidylinositol 3-kinase and mitogen-activated protein kinase kinase signaling: a mechanism for growth cone collapse (2003), J. Neurosci., 23, 7602-7609.
[Kuhn 2005] Kuhn, D.; Wiese, M. LmxPK4, a mitogen-activated protein kinase kinase homologue of Leishmania mexicana with a potential role in parasite differentiation (2005), Mol. Microbiol., 56, 1169-1182.
[Karim 2006] Karim, F.; Hu, H.J.; Adwanikar, H.; Kaplan, D.R.; Gereau, R.W.T. Impaired inflammatory pain and thermal hyperalgesia in mice expressing neuron-specific dominant negative mitogen activated protein kinase kinase (MEK) (2006), Mol. Pain, 2, 2.
[Tan 2004] Tan, X.; Tamori, Y.; Egami, H.; Ishikawa, S.; Kurizaki, T.; Takai, E.; Hirota, M.; Ogawa, M. Analysis of invasion-metastasis mechanism in pancreatic cancer: involvement of tight junction transmembrane protein occludin and MEK/ERK signal transduction pathway in cancer cell dissociation (2004), Oncol. Rep., 11, 993-998.
[Michael 2006] Michael, L.; Swantek, J.; Robinson, M.J. Cloning and expression of human mitogen-activated protein kinase kinase 7gamma1 (2006), Biochem. Biophys. Res. Commun., 341, 679-683.
[Ross 2007] Ross, K.R.; Corey, D.A.; Dunn, J.M.; Kelley, T.J. SMAD3 expression is regulated by mitogen-activated protein kinase kinase-1 in epithelial and smooth muscle cells (2007), Cell. Signal., 19, 923-931.
[Feinstein 2007] Feinstein, T.N.; Linstedt, A.D. Mitogen-activated protein kinase kinase 1-dependent Golgi unlinking occurs in G2 phase and promotes the G2/M cell cycle transition (2007), Mol. Biol. Cell, 18, 594-604.
[Whitmarsh 2007] Whitmarsh, A.J.; Davis, R.J. Role of mitogen-activated protein kinase kinase 4 in cancer (2007), Oncogene, 26, 3172-3184.
[Doczi 2007] Doczi, R.; Brader, G.; Pettko-Szandtner, A.; Rajh, I.; Djamei, A.; Pitzschke, A.; Teige, M.; Hirt, H. The Arabidopsis mitogen-activated protein kinase kinase MKK3 is upstream of group C mitogen-activated protein kinases and participates in pathogen signaling (2007), Plant Cell, 19, 3266-3279.
[Chen 2007] Chen, Y.C.; Lin, H.H.; Jeng, S.T. Calcium influxes and mitogen-activated protein kinase kinase activation mediate ethylene inducing ipomoelin gene expression in sweet potato (2007), Plant Cell Environ., 31, 62-72.
[Hansen 2008] Hansen, T.E.; Puntervoll, P.; Seternes, O.M.; J?rgensen, J.B. Atlantic salmon possess three mitogen activated protein kinase kinase 6 paralogs responding differently to stress (2008), FEBS J., 275, 4887-4902.
[Kang 2008] Kang, N.J.; Lee, K.W.; Lee, D.E.; Rogozin, E.A.; Bode, A.M.; Lee, H.J.; Dong, Z. Cocoa procyanidins suppress transformation by inhibiting mitogen-activated protein kinase kinase (2008), J. Biol. Chem., 283, 20664-20673.
[Ding 2008] Ding, Y.; Boguslawski, E.A.; Berghuis, B.D.; Young, J.J.; Zhang, Z.; Hardy, K.; Furge, K.; Kort, E.; Frankel, A.E.; Hay, R.V.; Resau, J.H.; Duesbery, N.S. Mitogen-activated protein kinase kinase signaling promotes growth and vascularization of fibrosarcoma (2008), Mol. Cancer Ther., 7, 648-658.
[Maharjan 2010] Maharjan, S.; Serova, L.I.; Sabban, E.L. Membrane-initiated estradiol signaling increases tyrosine hydroxylase promoter activity with ERalpha in PC12 cells (2010), J. Neurochem., 112, 42-55.
[Cully 2010] Cully, M.; Genevet, A.; Warne, P.; Treins, C.; Liu, T.; Bastien, J.; Baum, B.; Tapon, N.; Leevers, S.J.; Downward, J. A role for p38 stress-activated protein kinase in regulation of cell growth via TORC1 (2010), Mol. Cell. Biol., 30, 481-495.
[Zheng 2012] Zheng, L.S.; Zhang, Y.Y.; Wu, J.W.; Wu, Z.; Zhang, Z.Y.; Wang, Z.X. A continuous spectrophotometric assay for mitogen-activated protein kinase kinases (2012), Anal. Biochem., 421, 191-197.
[Matsumoto 2012] Matsumoto, T.; Kinoshita, T.; Kirii, Y.; Tada, T.; Yamano, A. Crystal and solution structures disclose a putative transient state of mitogen-activated protein kinase kinase 4 (2012), Biochem. Biophys. Res. Commun., 425, 195-200.
[Borthakur 2016] Borthakur, G.; Popplewell, L.; Boyiadzis, M.; Foran, J.; Platzbecker, U.; Vey, N.; Walter, R.B.; Olin, R.; Raza, A.; Giagounidis, A.; Al-Kali, A.; Jabbour, E.; Kadia, T.; Garcia-Manero, G.; Bauman, J.W.; Wu, Y.; Liu, Y.; Schramek, D.; Cox, D.S.; Wissel, P.; Kantarjian, H. Activity of the oral mitogen-activated protein kinase kinase inhibitor trametinib in RAS-mutant relapsed or refractory myeloid malignancies (2016), Cancer, 122, 1871-1879.
[Low 2012] Low, H.; Chua, C.S.; Sim, T.-S. Plasmodium falciparum possesses a unique dual-specificity serine/threonine and tyrosine kinase, Pfnek3 (2012), Cell. Mol. Life Sci., 69, 1523-1535.
[Jensen 2011] Jensen, B.C.; Kifer, C.T.; Parsons, M. Trypanosoma brucei: two mitogen activated protein kinase kinases are dispensable for growth and virulence of the bloodstream form (2011), Exp. Parasitol., 128, 250-255.
[Chapman 2011] Chapman, M.S.; Miner, J.N. Novel mitogen-activated protein kinase kinase inhibitors (2011), Expert Opin. Investig. Drugs, 20, 209-220.
[Tian 2016] Tian, L.; Wang, Y.; Yu, J.; Xiong, D.; Zhao, H.; Tian, C. The mitogen-activated protein kinase kinase VdPbs2 of Verticillium dahliae regulates microsclerotia formation, stress response, and plant infection (2016), Front. Microbiol., 7, 1532.
[Yan 2010] Yan, L.; Yang, Q.; Sundin, G.W.; Li, H.; Ma, Z. The mitogen-activated protein kinase kinase BOS5 is involved in regulating vegetative differentiation and virulence in Botrytis cinerea (2010), Fungal Genet. Biol., 47, 753-760.
[Jo 2011] Jo, C.; Cho, S.J.; Jo, S.A. Mitogen-activated protein kinase kinase 1 (MEK1) stabilizes MyoD through direct phosphorylation at tyrosine 156 during myogenic differentiation (2011), J. Biol. Chem., 286, 18903-18913.
[Wang 2012] Wang, J.; Chen, L.; Ko, C.I.; Zhang, L.; Puga, A.; Xia, Y. Distinct signaling properties of mitogen-activated protein kinase kinases 4 (MKK4) and 7 (MKK7) in embryonic stem cell (ESC) differentiation (2012), J. Biol. Chem., 287, 2787-2797.
[Uchida 2012] Uchida, Y.; Osaki, T.; Yamasaki, T.; Shimomura, T.; Hata, S.; Horikawa, K.; Shibata, S.; Todo, T.; Hirayama, J.; Nishina, H. Involvement of stress kinase mitogen-activated protein kinase kinase 7 in regulation of mammalian circadian clock (2012), J. Biol. Chem., 287, 8318-8326.
[Ripple 2013] Ripple, M.; Kim, N.; Springett, R. Acute mitochondrial inhibition by mitogen-activated protein kinase/extracellular signal-regulated kinase kinase (MEK) 1/2 inhibitors regulates proliferation (2013), J. Biol. Chem., 288, 2933-2940.
[Xing 2015] Xing, Y.; Chen, W.H.; Jia, W.; Zhang, J. Mitogen-activated protein kinase kinase 5 (MKK5)-mediated signalling cascade regulates expression of iron superoxide dismutase gene in Arabidopsis under salinity stress (2015), J. Exp. Bot., 66, 5971-5981.
[Cai 2014] Cai, G.; Wang, G.; Wang, L.; Liu, Y.; Pan, J.; Li, D. A maize mitogen-activated protein kinase kinase, ZmMKK1, positively regulated the salt and drought tolerance in transgenic Arabidopsis (2014), J. Plant Physiol., 171, 1003-1016.
[Wang 2016a] Wang, J.; Chen, S.; Liao, Y.; Zhang, E.; Feng, S.; Yu, S.; Li, L.F.; He, W.R.; Li, Y.; Luo, Y.; Sun, Y.; Zhou, M.; Wang, X.; Munir, M.; Li, S.; Qiu, H.J. Mitogen-activated protein kinase kinase 2 (MEK2), a novel E2-interacting protein, promotes the growth of classical swine fever virus via attenuation of the JAK-STAT signaling pathway (2016), J. Virol., 90, 10271-10283.
[Lee 2015] Lee, H. Mitogen-activated protein kinase kinase 3 is required for regulation during dark-light transition (2015), Mol. Cells, 38, 651-656.
[Moretti 2014] Moretti, M.; Rossi, M.; Ciuffo, M.; Turina, M. Functional characterization of the three mitogen-activated protein kinase kinases (MAP2Ks) present in the Cryphonectria parasitica genome reveals the necessity of Cpkk1 and Cpkk2, but not Cpkk3, for pathogenesis on chestnut (Castanea spp.) (2014), Mol. Plant Pathol., 15, 500-512.
[Wang 2016c] Wang, C.; Lu, W.; He, X.; Wang, F.; Zhou, Y.; Guo, X.; Guo, X. The cotton mitogen-activated protein kinase kinase 3 functions in drought tolerance by regulating stomatal responses and root growth (2016), Plant Cell Physiol., 57, 1629-1642.
[Chen 2012] Chen, T.; Zhu, H.; Ke, D.; Cai, K.; Wang, C.; Gou, H.; Hong, Z.; Zhang, Z. A MAP kinase kinase interacts with SymRK and regulates nodule organogenesis in Lotus japonicus (2012), Plant Cell, 24, 823-838.
[Lampard 2014] Lampard, G.R.; Wengier, D.L.; Bergmann, D.C. Manipulation of mitogen-activated protein kinase kinase signaling in the Arabidopsis stomatal lineage reveals motifs that contribute to protein localization and signaling specificity (2014), Plant Cell, 26, 3358-3371.
[Chang 2017] Chang, Y.; Yang, H.; Ren, D.; Li, Y. Activation of ZmMKK10, a maize mitogen-activated protein kinase kinase, induces ethylene-dependent cell death (2017), Plant Sci., 264, 129-137 .